MED9
Organism: Homo sapiens
Identifier: Q9NWA0
Protein name: Mediator of RNA polymerase II transcription subunit 9

Regulation collected from pathway and interaction resources:
CDK8 (Cyclin-dependent kinase 8) acts on MED9 [HINT, HPRD, PhosphoPoint, SPIKE; PMID 14638676, 15175163, 26496610, 29568061, 32707033, 33961781, 35271311, 17145710]
HIF1A (Hypoxia-inducible factor 1-alpha) regulates transcription of MED9 [HTRIdb; PMID 19828020]
Binding partners, no direction known: CDK19 [HINT, SPIKE; PMID 15175163, 32707033, 33961781, 35271311, 17145710]; GPN3 [HINT, SPIKE; PMID 15175163, 35271311, 17145710]; MED1 [HINT, HPRD, SPIKE; PMID 14638676, 15175163, 24882805, 33958484, 33961781, 35271311, 36201575, 17145710]; MED10 [HINT, SPIKE; PMID 14638676, 15175163, 24882805, 33961781, 35271311, 17145710]; MED11 [HINT, HPRD, SPIKE; PMID 14638676, 15175163, 35271311, 17145710]; MED12 [HINT, HPRD, SPIKE; PMID 14638676, 15175163, 26496610, 35271311, 17145710]; MED13 [HINT, HPRD, SPIKE; PMID 14638676, 15175163, 35271311, 17145710]; MED13L [HINT, SPIKE; PMID 14638676, 15175163, 35271311, 17145710]; MED14 [HINT, HPRD, SPIKE; PMID 14638676, 15175163, 35271311, 17145710]; MED15 [HINT, SPIKE; PMID 15175163, 35271311, 17145710]; MED16 [HINT, HPRD, SPIKE; PMID 14638676, 15175163, 35271311, 17145710]; MED17 [HINT, SPIKE; PMID 14638676, 15175163, 33961781, 35271311, 17145710]; MED18 [HINT, HPRD, SPIKE; PMID 14638676, 15175163, 33961781, 35271311, 17145710]; MED19 [HINT, HPRD, SPIKE; PMID 14638676, 15175163, 21729782, 33961781, 35271311, 17145710]; MED20 [HINT, SPIKE; PMID 14638676, 15175163, 33961781, 35271311, 17145710]; MED21 [HINT, IntAct, SPIKE; PMID 14638676, 15175163, 24882805, 33707221, 33902107, 33958484, 33961781, 35271311, 36201575, 17145710]; MED22 [HINT, HPRD, SPIKE; PMID 14638676, 15175163, 33961781, 35271311, 17145710]; MED23 [HINT, HPRD, SPIKE; PMID 15175163, 35271311, 14638676, 17145710]; MED24 [HINT, HPRD, SPIKE; PMID 14638676, 15175163, 33961781, 35271311, 17145710]; MED25 [HINT, HPRD, SPIKE; PMID 14638676, 15175163, 35271311, 17145710]; MED26 [HINT, HPRD, SPIKE; PMID 14638676, 15175163, 21729782, 35271311, 17145710]; MED27 [HINT, HPRD, SPIKE; PMID 14638676, 15175163, 35271311, 17145710]; MED28 [HINT, HPRD; PMID 14638676, 15175163, 33961781, 35271311]; MED29 [HINT, HPRD, SPIKE; PMID 14638676, 15175163, 33961781, 35271311, 17145710]; MED30 [HINT, HPRD, SPIKE; PMID 14638676, 15175163, 35271311, 17145710]; MED31 [HINT, HPRD, SPIKE; PMID 14638676, 15175163, 35271311, 17145710]; MED4 [HINT, HPRD, IntAct, SPIKE; PMID 14638676, 15175163, 24882805, 25281560, 33707221, 33902107, 33958484, 33961781, 35271311, 36201575, 17145710]; MED6 [HINT, HPRD, SPIKE; PMID 14638676, 15175163, 35271311, 17145710]; MED7 [HINT, HPRD, SPIKE; PMID 14638676, 15175163, 33707221, 33902107, 33958484, 33961781, 35271311, 36201575, 17145710]; MED8 [HINT, HPRD, SPIKE; PMID 14638676, 15175163, 35271311, 17145710]
Binding partners, no direction known: POLR2A [HINT, SPIKE; PMID 15175163, 35271311, 17145710]; POLR2B [HINT, SPIKE; PMID 15175163, 35271311, 17145710]; POLR2C [HINT, SPIKE; PMID 15175163, 35271311, 17145710]; POLR2D [HINT, SPIKE; PMID 15175163, 35271311, 17145710]; POLR2E [HINT, SPIKE; PMID 15175163, 35271311, 17145710]; POLR2G [HINT, SPIKE; PMID 15175163, 35271311, 17145710]

Intercellular roles and location: intracellular